Benzbromarone
Homo sapiens, Comparative Toxicogenomics Database, MeSH D001553

Benzbromarone results in decreased activity of protein:
- AKR1C2, AKR1C3, AKR1C4 (PMID 12604236)
- CES1, CES2 (PMID 38670244)
- CYP1A1, CYP1B1 (PMID 33814510)
- EYA2, EYA3 (PMID 22545090)
- ABCB11 (PMID 20829430)
- ABCB4 (PMID 28437613)
- ABCC2 (PMID 22646477)
- ABCC6 (PMID 14667841)
- CYP3A4 (PMID 39023798)
- IYD (PMID 24012475)
- SLC22A12 (PMID 20486468)

Benzbromarone results in increased expression of protein:
- ADIPOQ (PMID 19048458)
- CPT1A (PMID 25108121)
- LPL (PMID 18274627)
- TNF (PMID 19933411)

Benzbromarone results in increased expression of mRNA:
- CPT1A, SOD2 (PMID 25108121)
- TMPRSS2 (PMID 32808185)

Benzbromarone affects the activity of protein:
- ABCC1 (PMID 9096673)
- SLC22A12 (PMID 14694169)

Benzbromarone results in decreased expression of mRNA:
- ACE2 (PMID 32808185)

Benzbromarone results in decreased expression of protein:
- CRP (PMID 21329621)

Benzbromarone binds to protein:
- CYP2C9 (PMID 12814975)

Interactions in context:
- Benzbromarone inhibits the reaction [ABCB11 protein results in increased transport of Taurocholic Acid] (PMID 24014644)
- Benzbromarone inhibits the reaction [ABCC1 protein results in increased export of 2',7'-bis-(carboxypropyl)-5(6)-carboxyfluorescein] (PMID 16101123)
- Benzbromarone inhibits the reaction [ABCC1 protein results in increased secretion of Daunorubicin] (PMID 15041471)
- Benzbromarone inhibits the reaction [ABCC2 protein results in increased transport of 5(6)-carboxy-2',7'-dichlorofluorescein] (PMID 31348918)
- Benzbromarone inhibits the reaction [ABCC3 protein results in increased transport of 5(6)-carboxy-2',7'-dichlorofluorescein] (PMID 31348918)
- yu ping feng san inhibits the reaction [Benzbromarone results in increased activity of ABCC3 protein] (PMID 34135758)
- Benzbromarone inhibits the reaction [ABCC5 protein results in increased transport of 5(6)-carboxy-2',7'-dichlorofluorescein] (PMID 31348918)
- Benzbromarone inhibits the reaction [ABCC6 protein affects the transport of N-ethylmaleimide-S-glutathione] (PMID 11880368)
- Benzbromarone binds to and results in decreased activity of AKR1C1 protein (PMID 12604236)
- Benzbromarone inhibits the reaction [IL1B protein results in increased expression of CRP protein] (PMID 21329621)
- Benzbromarone analog binds to and results in decreased activity of CYP2C19 protein (PMID 15615526)
- Benzbromarone binds to and results in decreased activity of CYP2C19 protein (PMID 15615526)
- Benzbromarone analog binds to and results in decreased activity of CYP2C9 protein (PMID 12814975, 15170332)
- Benzbromarone binds to and results in decreased activity of CYP2C9 protein (PMID 15170332)
- Benzbromarone inhibits the reaction [CYP2C9 protein affects the metabolism of Diclofenac] (PMID 16081671)
- Benzbromarone inhibits the reaction [CYP2C9 protein affects the metabolism of Warfarin] (PMID 10613612)
- Benzbromarone inhibits the reaction [CYP2C9 protein polymorphism affects the hydroxylation of Flurbiprofen] (PMID 15955872)
- Benzbromarone promotes the reaction [CYP2C9 protein affects the metabolism of Naproxen] (PMID 16081671)
- Benzbromarone promotes the reaction [CYP2C9 protein polymorphism affects the hydroxylation of Flurbiprofen] (PMID 15955872)
- CYP2C9 protein affects the metabolism of Benzbromarone (PMID 18020424, 21321060)
- [IL6 protein co-treated with IL1A protein co-treated with TNF protein co-treated with lipopolysaccharide, Escherichia coli O111 B4] results in increased susceptibility to Benzbromarone (PMID 19362101)
- Benzbromarone inhibits the reaction [SLC22A12 protein results in increased uptake of Oxypurinol] (PMID 16135657)
- Benzbromarone inhibits the reaction [SLC22A12 protein results in increased uptake of Uric Acid] (PMID 21272127)
- SLC22A12 protein affects the susceptibility to Benzbromarone (PMID 18670416)
- Benzbromarone inhibits the reaction [SLC22A6 protein affects the transport of Uric Acid] (PMID 12472777)
- Benzbromarone inhibits the reaction [SLC2A9 protein alternative form results in increased transport of Uric Acid] (PMID 18842065)

Effects on cell and tissue processes:
- Benzbromarone results in decreased ATP biosynthetic process, in Hep G2 Cells (PMID 25108121, 29407385)
- Benzbromarone results in decreased ATP biosynthetic process, in Hepatocytes, Cells, Cultured (PMID 25108121)
- Benzbromarone results in decreased ATP biosynthetic process, in Hepatocytes, Cell Line, Tumor (PMID 29407385)
- Benzbromarone results in decreased cell growth, in Hep G2 Cells (PMID 29407385)
- Buthionine Sulfoximine promotes the reaction [Benzbromarone results in decreased cell growth], in Hep G2 Cells (PMID 29407385)
- [Buthionine Sulfoximine results in decreased glutathione biosynthetic process] promotes the reaction [Benzbromarone results in decreased cell growth], in Hep G2 Cells (PMID 29407385)
- Benzbromarone results in decreased cell population proliferation, in Hep G2 Cells (PMID 25108121)
- Benzbromarone affects glutathione metabolic process, in Hepatocytes, Cell Line, Tumor (PMID 26921665)
- [Benzbromarone affects glutathione metabolic process] which results in decreased abundance of Glutathione, in Hepatocytes, Cell Line, Tumor (PMID 26921665)
- Benzbromarone results in decreased long-chain fatty acid-CoA ligase activity, in Hep G2 Cells (PMID 25108121)
- Benzbromarone results in decreased positive regulation of ATP biosynthetic process, in Hepatocytes, Cell Line, Tumor (PMID 26921665)
- Benzbromarone results in decreased positive regulation of mitochondrial membrane potential, in Hepatocytes, Cell Line, Tumor (PMID 26921665)
- Benzbromarone results in increased positive regulation of reactive oxygen species biosynthetic process, in Hepatocytes, Cell Line, Tumor (PMID 26921665)
- Benzbromarone results in increased reactive oxygen species metabolic process, in Hep G2 Cells (PMID 25108121)
- Benzbromarone affects regulation of mitochondrial membrane potential, in Hep G2 Cells (PMID 25108121)
